microRNA: hsa-miR-125b-2-3p
Species: Homo sapiens
Database: miRTarBase
Content: experimentally tested microRNA to target interactions; genes are those of the organism named

Repressed targets with strong evidence (1):
- IGF1R (insulin like growth factor 1 receptor): Luciferase reporter assay, qRT-PCR, Western blot; PMID 23503464

Weak evidence from CLASH, PMID 23622248 (11):
- POGLUT3 (protein O-glucosyltransferase 3)
- NDUFS7 (NADH:ubiquinone oxidoreductase core subunit S7)
- MTA2 (metastasis associated 1 family member 2)
- MSANTD4 (Myb/SANT DNA binding domain containing 4 with coiled-coils)
- CSTB (cystatin B)
- SYT2 (synaptotagmin 2)
- USP22 (ubiquitin specific peptidase 22)
- ASH2L (ASH2 like, histone lysine methyltransferase complex subunit)
- ABHD15 (abhydrolase domain containing 15)
- PPP1R12C (protein phosphatase 1 regulatory subunit 12C)
- JPT2 (Jupiter microtubule associated homolog 2)

Weak evidence from HITS-CLIP, PMID 19536157 (8):
CCDC152, DLGAP3, ZNF780A, TMEM81, DGKH, ACSBG1, TMTC1, CD101

Weak evidence from HITS-CLIP, PMID 23313552 (13):
AGTRAP CGAS FBXO45 LRTOMT MTFMT NSD1 OTUD3 PARP2 PJVK STX12 TTC21B ZNF264 ZNF652

Weak evidence from HITS-CLIP, PMID 23706177 (1):
DIP2A

Weak evidence from HITS-CLIP, PMID 23824327 (18):
- RASSF9 (Ras association domain family member 9)
- SSR3 (signal sequence receptor subunit 3)
- TM9SF4 (transmembrane 9 superfamily member 4)
- MAP3K9 (mitogen-activated protein kinase kinase kinase 9)
- CAVIN4 (caveolae associated protein 4)
- FOXR2 (forkhead box R2)
- SYTL4 (synaptotagmin like 4)
- SLC38A1 (solute carrier family 38 member 1)
- SAP30 (Sin3A associated protein 30)
- TOGARAM2 (TOG array regulator of axonemal microtubules 2)
- CSMD2 (CUB and Sushi multiple domains 2)
- NOP53 (NOP53 ribosome biogenesis factor)
- PTAFR (platelet activating factor receptor)
- GREB1 (growth regulating estrogen receptor binding 1)
- IQCE (IQ motif containing E)
- THAP1 (THAP domain containing 1)
- TRAPPC2L (trafficking protein particle complex subunit 2L)
- ZBTB37 (zinc finger and BTB domain containing 37)

Weak evidence from HITS-CLIP, PMID 27418678 (3):
STK4, ARL5C, RBM43

Weak evidence from PAR-CLIP, PMID 20371350 (8):
ARPP19, C9orf78, GALNT7, JKAMP, LRRC1, OTUD7B, PTMA, SIGLEC14

Weak evidence from PAR-CLIP, PMID 21572407 (10):
CSRNP3, DR1, ELOA, ERRFI1, LHFPL2, MOAP1, POGZ, SOBP, TNRC6C, WEE1

Weak evidence from PAR-CLIP, PMID 22012620 (2):
- USP46 (ubiquitin specific peptidase 46)
- GIGYF2 (GRB10 interacting GYF protein 2)

Weak evidence from PAR-CLIP, PMID 22100165 (1):
- LRATD2 (LRAT domain containing 2)

Weak evidence from PAR-CLIP, PMID 23446348 (7):
LSG1, POP1, RPL9, SAR1A, SUGT1, UBN2, ZNF529

Weak evidence from PAR-CLIP, PMID 23592263 (8):
- MRPL12 (mitochondrial ribosomal protein L12)
- DAZAP2 (DAZ associated protein 2)
- TRAM1 (translocation associated membrane protein 1)
- PLEKHA1 (pleckstrin homology domain containing A1)
- ANK1 (ankyrin 1)
- AMOTL1 (angiomotin like 1)
- BCL2L11 (BCL2 like 11)
- GMFB (glia maturation factor beta)

Weak evidence from PAR-CLIP, PMID 24398324 (3):
- VAV3 (vav guanine nucleotide exchange factor 3)
- HNRNPA1 (heterogeneous nuclear ribonucleoprotein A1)
- BTG2 (BTG anti-proliferation factor 2)

Weak evidence from PAR-CLIP, PMID 26701625 (7):
- SESN1 (sestrin 1)
- QTMAN (queuosine-tRNA mannosyltransferase)
- RUSF1 (RUS family member 1)
- DAZAP1 (DAZ associated protein 1)
- NOS1AP (nitric oxide synthase 1 adaptor protein)
- SBF1 (SET binding factor 1)
- GINS3 (GINS complex subunit 3)

Weak evidence from PAR-CLIP, PMID 27292025 (11):
- TXNDC16 (thioredoxin domain containing 16)
- ATP5F1A (ATP synthase F1 subunit alpha)
- STX3 (syntaxin 3)
- ZNF324B (zinc finger protein 324B)
- SLC49A4 (solute carrier family 49 member 4)
- PPFIBP1 (PPFIB scaffold protein 1)
- ZNF878 (zinc finger protein 878)
- NANOG (Nanog homeobox)
- ZNF713 (zinc finger protein 713)
- YES1 (YES proto-oncogene 1, Src family tyrosine kinase)
- ZNF555 (zinc finger protein 555)
